taurine biosynthesis I (MetaCyc pathway; reactions matched in BKMS-react)

- glutamate decarboxylase (EC 4.1.1.15) [Homo sapiens GAD1, GAD2; Mus musculus Gad1, Gad2; Saccharomyces cerevisiae S288C GAD1; Escherichia coli K-12 gadA, gadB; Arabidopsis thaliana GAD1, GAD2, GAD3, GAD4, GAD5]; sulfinoalanine decarboxylase (EC 4.1.1.29) [Homo sapiens CSAD, GADL1; Mus musculus Csad, Gadl1]: 3-sulfino-L-alanine = hypotaurine + CO2
   note: natural substrates
   ids: KEGG R02466; MetaCyc SULFINOALANINE-DECARBOXYLASE-RXN; SABIO-RK 2399; BRENDA BR288
- no enzyme assigned; cysteine dioxygenase (EC 1.13.11.20) [Homo sapiens CDO1; Mus musculus Cdo1; Arabidopsis thaliana PCO1, PCO2, PCO3, PCO4, PCO5; Bacillus subtilis subsp. subtilis str. 168 cdoA]; L-cysteinyl-L-histidinylsulfoxide synthase (EC 1.14.99.52): L-cysteine + O2 = 3-sulfinoalanine
   note: natural substrates
   ids: KEGG R00893; MetaCyc CYSTEINE-DIOXYGENASE-RXN; SABIO-RK 1216,14729; BRENDA BR40484
- flavin-containing monooxygenase (EC 1.14.13.8) [Homo sapiens FMO1, FMO3, FMO5; Mus musculus Fmo1, Fmo3, Fmo5];  (EC 1.8.1): hypotaurine + NADPH + H+ + O2 = taurine + NADP+ + H2O
   note: natural substrates
   ids: MetaCyc HYPOTAURINE-DEHYDROGENASE-RXN; BRENDA BS461621
Gene names in square brackets are Swiss-Prot proteins with that EC number.